# hsa-miR-4445-3p

Organism: Homo sapiens
Source: miRTarBase
Content: experimentally tested microRNA to target interactions; genes are those of the organism named

Weak evidence from HITS-CLIP, PMID 23313552 (3):
- C1GALT1 (core 1 synthase, glycoprotein-N-acetylgalactosamine 3-beta-galactosyltransferase 1)
- GPR137C (G protein-coupled receptor 137C)
- SOD2 (superoxide dismutase 2)

Weak evidence from HITS-CLIP, PMID 23824327 (3):
- FAM186A (family with sequence similarity 186 member A)
- SLC29A4 (solute carrier family 29 member 4)
- WT1 (WT1 transcription factor)

Weak evidence from HITS-CLIP, PMID 24906430 (1):
RAPGEFL1

Weak evidence from PAR-CLIP, PMID 20371350 (1):
- MRPS18B (mitochondrial ribosomal protein S18B)

Weak evidence from PAR-CLIP, PMID 22012620 (4):
- THUMPD3 (THUMP domain 3 tRNA guanosine methyltransferase)
- TRIM4 (tripartite motif containing 4)
- FAM241A (family with sequence similarity 241 member A)
- TEAD1 (TEA domain transcription factor 1)

Weak evidence from PAR-CLIP, PMID 22291592 (1):
- NKD2 (NKD inhibitor of Wnt signaling pathway 2)

Weak evidence from PAR-CLIP, PMID 23592263 (4):
EIF4G2 MSANTD3 PIP4K2A STX6

Weak evidence from PAR-CLIP, PMID 26701625 (1):
- CAPN1 (calpain 1)

Weak evidence from PAR-CLIP, PMID 27292025 (1):
SBK1
